Lypd3 (MGI:MGI:1919684)
Organism: Mus musculus
Type: Gene Ontology causal activity model

Annotated activities:
- Lypd3 has laminin binding [PMID 15729693]
- Lypd3 acts causally upstream of or within cell motility [PMID 15729693]
- Lypd3 acts causally upstream of or within cell-matrix adhesion [PMID 15729693]
Other statements:
- Lypd3 (located in membrane) [PMID 15729693]